MNXR143122: Glycerol 3 phosphate acyltransferase glycerol 3 phosphate (yeast specific)

Reaction: 2 decanoyl-CoA + 6 dodecanoyl-CoA + 10 tetradecanoyl-CoA + 5 octadecanoyl-CoA + 27 hexadecanoyl-CoA + 24 (9Z)-octadecenoyl-CoA + 17 (9Z)-hexadecenoyl-CoA + 9 Octadecynoyl CoA n C182CoA + 100 sn-glycerol 3-phosphate = 100 CoA + 1 Acyl sn glycerol 3 phosphate
Not balanced or not checked.
Compounds:
- decanoyl-CoA (MNXM1092836; chebi:61430), C31H50N7O17P3S, charge -4, SMILES CCCCCCCCCC(=O)SCCNC(=O)CCNC(=O)[C@H](O)C(C)(C)COP(=O)([O-])OP(=O)([O-])OC[C@H]1O[C@@H](N2C=NC3=C2N=CN=C3N)[C@H](O)[C@@H]1OP(=O)([O-])[O-]
- dodecanoyl-CoA (MNXM1092909; chebi:57375), C33H54N7O17P3S, charge -4, SMILES CCCCCCCCCCCC(=O)SCCNC(=O)CCNC(=O)[C@H](O)C(C)(C)COP(=O)([O-])OP(=O)([O-])OC[C@H]1O[C@@H](N2C=NC3=C2N=CN=C3N)[C@H](O)[C@@H]1OP(=O)([O-])[O-]
- tetradecanoyl-CoA (MNXM1104283; chebi:57385), C35H58N7O17P3S, charge -4, SMILES CCCCCCCCCCCCCC(=O)SCCNC(=O)CCNC(=O)[C@H](O)C(C)(C)COP(=O)([O-])OP(=O)([O-])OC[C@H]1O[C@@H](N2C=NC3=C2N=CN=C3N)[C@H](O)[C@@H]1OP(=O)([O-])[O-]
- octadecanoyl-CoA (MNXM1104352; chebi:57394), C39H66N7O17P3S, charge -4, SMILES CCCCCCCCCCCCCCCCCC(=O)SCCNC(=O)CCNC(=O)[C@H](O)C(C)(C)COP(=O)([O-])OP(=O)([O-])OC[C@H]1O[C@@H](N2C=NC3=C2N=CN=C3N)[C@H](O)[C@@H]1OP(=O)([O-])[O-]
- hexadecanoyl-CoA (MNXM1106160; chebi:57379), C37H62N7O17P3S, charge -4, SMILES CCCCCCCCCCCCCCCC(=O)SCCNC(=O)CCNC(=O)[C@H](O)C(C)(C)COP(=O)([O-])OP(=O)([O-])OC[C@H]1O[C@@H](N2C=NC3=C2N=CN=C3N)[C@H](O)[C@@H]1OP(=O)([O-])[O-]
- (9Z)-octadecenoyl-CoA (MNXM1364155; chebi:57387), C39H64N7O17P3S, charge -4, SMILES CCCCCCCC/C=C\CCCCCCCC(=O)SCCNC(=O)CCNC(=O)[C@H](O)C(C)(C)COP(=O)([O-])OP(=O)([O-])OC[C@H]1O[C@@H](N2C=NC3=C2N=CN=C3N)[C@H](O)[C@@H]1OP(=O)([O-])[O-]
- (9Z)-hexadecenoyl-CoA (MNXM1364251; chebi:61540), C37H60N7O17P3S, charge -4, SMILES CCCCCC/C=C\CCCCCCCC(=O)SCCNC(=O)CCNC(=O)[C@H](O)C(C)(C)COP(=O)([O-])OP(=O)([O-])OC[C@H]1O[C@@H](N2C=NC3=C2N=CN=C3N)[C@H](O)[C@@H]1OP(=O)([O-])[O-]
- Octadecynoyl CoA n C182CoA (MNXM1768; biggM:ocdycacoa)
- sn-glycerol 3-phosphate (MNXM66; chebi:57597), C3H7O6P, charge -2, SMILES O=P([O-])([O-])OC[C@H](O)CO
- CoA (MNXM727276; chebi:57287), C21H32N7O16P3S, charge -4, SMILES CC(C)(COP(=O)([O-])OP(=O)([O-])OC[C@H]1O[C@@H](N2C=NC3=C2N=CN=C3N)[C@H](O)[C@@H]1OP(=O)([O-])[O-])[C@@H](O)C(=O)NCCC(=O)NCCS
- 1 Acyl sn glycerol 3 phosphate (MNXM728513; biggM:1ag3p_SC)

The same reaction in each source database:
- BiGG GAT1_SC (Glycerol 3 phosphate acyltransferase glycerol 3 phosphate (yeast specific)): Coenzyme A + 0.01 1 Acyl sn glycerol 3 phosphate C1920H3622O700P100 = 0.02 Decanoyl-CoA (n-C10:0CoA) + 0.06 Dodecanoyl-CoA (n-C12:0CoA) + Glycerol 3-phosphate + 0.17 Hexadecenoyl-CoA (n-C16:1CoA) + 0.24 Octadecenoyl-CoA (n-C18:1CoA) + 0.27 Palmitoyl-CoA (n-C16:0CoA) + 0.05 Stearoyl-CoA (n-C18:0CoA) + 0.1 Tetradecanoyl-CoA (n-C14:0CoA) + 0.09 Octadecynoyl CoA  n C182CoA  C39H62N7O17P3S
